OAC1 (SGD:S000001603)
Organism: Saccharomyces cerevisiae S288C
Type: Gene Ontology causal activity model

Annotated activities:
- OAC1 has isopropylmalate transmembrane transporter activity [direct assay: PMID 18682385]
- OAC1 has malonate(1-) transmembrane transporter activity; input malonic acid [direct assay: PMID 10428783]
- OAC1 acts in oxaloacetate transport [direct assay: PMID 10428783]
- OAC1 acts in sulfate transmembrane transport [direct assay: PMID 10428783]
- OAC1 acts in isopropylmalate transport [direct assay: PMID 18682385]
- OAC1 has oxaloacetate transmembrane transporter activity [direct assay: PMID 10428783]
- OAC1 has sulfate transmembrane transporter activity [direct assay: PMID 10428783]
Other statements:
- OAC1 (located in mitochondrial inner membrane) [direct assay: PMID 10428783]
- OAC1 (located in mitochondrion) [high throughput direct assay: PMID 16823961]